# histone deacetylase 7
Class: enzyme
Family: Histone deacetylases (HDACs)
Genes: human HDAC7; mouse Hdac7; rat Hdac7

Ligands:
1. Approved drug: belinostat (inhibitor, inhibition, non-selective; pEC50 7.2; human; PMID 17868033)
2. Approved drug: belinostat (inhibitor, inhibition, non-selective; pKi 7.1; human; PMID 20139990)
3. Approved drug: givinostat (inhibitor, inhibition, non-selective; pKi 6.6; human; PMID 20139990)
4. Approved drug: givinostat (inhibitor, inhibition, non-selective; pEC50 6.8; human; PMID 17868033)
5. Approved drug: panobinostat (inhibitor, inhibition; pEC50 7.8; human; PMID 17868033)
6. Approved drug: romidepsin (inhibitor, inhibition; pKi 5.9; human; PMID 20139990)
7. CUDC-101 (inhibitor, inhibition, non-selective; pIC50 6.4; human; PMID 20143778)
8. KA1010 (inhibitor, inhibition; pIC50 6.0; human; PMID 27222932)
9. SS-208 (inhibitor, inhibition; pIC50 5.1; human; PMID 31414801)
10. TMP269 (inhibitor, inhibition; pIC50 7.4; human; PMID 23524983)
11. dacinostat (inhibitor, inhibition, non-selective; pKi 5.0; human; PMID 20139990)
12. quisinostat (inhibitor, inhibition; pIC50 6.9; human; PMID 19861438)
13. scriptaid (inhibitor, inhibition; pKi 5.7; human; PMID 20139990)
14. trichostatin A (inhibitor, inhibition; pKi 6.7; human; PMID 20139990)